EC 6.2.1.67: L-alanine---[L-alanyl-carrier protein] ligase (BRENDA)
MetaCyc pathways: (2S,3E)-2-amino-4-methoxy-but-3-enoate biosynthesis; apratoxin A biosynthesis; colibactin biosynthesis; phosalacine biosynthesis; phosphinothricin tripeptide biosynthesis; sulfazecin biosynthesis

Schwartz, D.; Grammel, N.; Heinzelmann, E.; Keller, U.; Wohlleben, W. Phosphinothricin tripeptide synthetases in Streptomyces viridochromogenes Tü494 (2005), Antimicrob. Agents Chemother., 49, 4598-4607 .
Organisms: Streptomyces viridochromogenes, Streptomyces viridochromogenes Tü494
Protein: phsC (Q5IW58), phsB (Q5IW60) [Streptomyces viridochromogenes, Streptomyces viridochromogenes Tü494]
Natural substrates and products: (L-alanyl)adenylate + holo-[L-alanyl-carrier protein] => AMP + L-alanyl-[L-alanyl-carrier protein] [Streptomyces viridochromogenes, Streptomyces viridochromogenes Tü494]; ATP + L-glutamate => diphosphate + (L-alanyl)adenylate [Streptomyces viridochromogenes, Streptomyces viridochromogenes Tü494]; ATP + L-glutamate + holo-[L-alanyl-carrier protein] => AMP + diphosphate + L-alanyl-[L-alanyl-carrier protein] [Streptomyces viridochromogenes, Streptomyces viridochromogenes Tü494]
Cofactors: 4'-phosphopantetheine [Streptomyces viridochromogenes]; ATP [Streptomyces viridochromogenes]
Metals and ions: Mg2+ (required) [Streptomyces viridochromogenes]
Function: metabolism (the tripeptide backbone of phosphinothricin (PT) tripeptide (PTT), a compound with herbicidal activity from Streptomyces viridochromogenes, is assembled by three stand-alone peptide synthetase modules. The enzyme PhsA (66 kDa) recruits the PT-precursor N-acetyl-demethylphosphinothricin (N-Ac-DMPT), whereas the two alanine residues of PTT are assembled by the enzymes PhsB and PhsC (129 and 119 kDa, respectively). During or after assembly, the N-Ac-DMPT residue in the peptide is converted to PT by methylation and deacetylation. Both phsB and phsC appear to be cotranscribed together with two other genes from a single promoter and they are located at a distance of 20 kb from the gene phsA, encoding PhsA, in the PTT biosynthesis gene cluster of Streptomyces viridochromogenes) [Streptomyces viridochromogenes]; physiological function (the tripeptide backbone of phosphinothricin (PT) tripeptide (PTT), a compound with herbicidal activity from Streptomyces viridochromogenes, is assembled by three stand-alone peptide synthetase modules. The enzyme PhsA (66 kDa) recruits the PT-precursor N-acetyl-demethylphosphinothricin (N-Ac-DMPT), whereas the two alanine residues of PTT are assembled by the enzymes PhsB and PhsC (129 and 119 kDa, respectively). During or after assembly, the N-Ac-DMPT residue in the peptide is converted to PT by methylation and deacetylation. PhsB and PhsC represent single nonribosomal peptide synthetase elongation modules lacking a thioesterase domain) [Streptomyces viridochromogenes]; physiological function (the tripeptide backbone of phosphinothricin (PT) tripeptide (PTT), a compound with herbicidal activity from Streptomyces viridochromogenes, is assembled by three stand-alone peptide synthetase modules. The enzyme PhsA (66 kDa) recruits the PT-precursor N-acetyl-demethylphosphinothricin (N-Ac-DMPT), whereas the two alanine residues of PTT are assembled by the enzymes PhsB and PhsC (129 and 119 kDa, respectively). During or after assembly, the N-Ac-DMPT residue in the peptide is converted to PT by methylation and deacetylation. PhsB and PhsC represent single nonribosomal peptide synthetase elongation modules lacking a thioesterase domain. Gene inactivations, genetic complementations, determinations of substrate specificity of the heterologously produced proteins, and comparison of PhsC sequence with the N-terminus of the alanine-activating nonribosomal peptide synthetase PTTSII from Streptomyces viridochromogenes confirm the role of the two genes in the bialanylation of Ac-DMPT. The lack of an integral thioesterase domain in the PTT assembly system points to product release possibly involving two type II thioesterase genes (the1 and the2) located in the PTT gene cluster alone or in conjunction with another mechanism of product release) [Streptomyces viridochromogenes]
Variants: gene disruption mutagenesis in phsC using the temperature-sensitive plasmid pDS104 is performed. Mutants PHSB and PHSBC are generated using the nonreplicative plasmids pMS100 and pDS199, respectively, complementation of the mutants PHSB and PHSBC and heterologous expression of phsB/phsC in Streptomyces lividans. Construction of a phsB null mutant (B3-14), which is unable to produce phosphinothricin tripeptide (PTT), no alanine-activating activity attributable to PTT synthetase III is detected. Construction of a triple PTT mutant (phsB, orfM, and phsC), mutant PHSBC has lost the ability to produce PTT. Transformation of PHSBC with either phsB including orfM (pDS207) or phsC (pDS208) does not restore PTT synthesis, indicating that PhsB cannot take on the function of PhsC or vice versa [Streptomyces viridochromogenes]; gene disruption mutagenesis in phsC using the temperature-sensitive plasmid pDS104 is performed. Mutants PHSB and PHSBC are generated using the nonreplicative plasmids pMS100 and pDS199, respectively, complementation of the mutants PHSB and PHSBC and heterologous expression of phsB/phsC in Streptomyces lividans. No activity attributable to PTT synthetase II or phosphinothricin tripeptide (PTT) synthesis is detected in the phsC disruption mutant. Construction of a triple PTT mutant (phsB, orfM, and phsC), mutant PHSBC has lost the ability to produce PTT. Transformation of PHSBC with either phsB including orfM (pDS207) or phsC (pDS208) does not restore PTT synthesis, indicating that PhsB cannot take on the function of PhsC or vice versa [Streptomyces viridochromogenes]
Temperature optimum: 30 °C (assay at) [Streptomyces viridochromogenes]
Cloning: gene phsB, DNA and amino acid sequence determination and analysis, promoter analysis, both phsB and phsC appear to be cotranscribed together with two other genes from a single promoter, and they are located at a distance of 20 kb from the gene phsA, encoding PhsA, in the PTT biosynthesis gene cluster, heterologous coexpression of phsB/phsC in Streptomyces lividans strain TK23 using vector pDS209 [Streptomyces viridochromogenes]; gene phsC, DNA and amino acid sequence determination and analysis, promoter analysis, both phsB and phsC appear to be cotranscribed together with two other genes from a single promoter, and they are located at a distance of 20 kb from the gene phsA, encoding PhsA, in the PTT biosynthesis gene cluster, heterologous coexpression of phsB/phsC in Streptomyces lividans strain TK23 using vector pDS209 [Streptomyces viridochromogenes]
Purification: native enzyme from mycelium by ammonium sulfate fractionation, gel filtration, and anion exchange chromatography [Streptomyces viridochromogenes]
Names used: alanine thioester-forming activity [Streptomyces viridochromogenes]; peptide synthetase PhsB (UniProt) [Streptomyces viridochromogenes]; peptide synthetase PhsC (UniProt) [Streptomyces viridochromogenes]; phosphinothricin tripeptide synthetase [Streptomyces viridochromogenes]; phosphinothricin tripeptide synthetase III (UniProt) [Streptomyces viridochromogenes]; phsB [Streptomyces viridochromogenes]; PhsC [Streptomyces viridochromogenes]; PTT synthetase II [Streptomyces viridochromogenes]; PTT synthetase III [Streptomyces viridochromogenes]

Murcia, N.; Lee, X.; Waridel, P.; Maspoli, A.; Imker, H.; Chai, T.; Walsh, C.; Reimmann, C. The Pseudomonas aeruginosa antimetabolite L-2-amino-4-methoxy-trans-3-butenoic acid (AMB) is made from glutamate and two alanine residues via a thiotemplate-linked tripeptide precursor (2015), Front. Microbiol., 6, 170 .
Organisms: Pseudomonas aeruginosa, Pseudomonas aeruginosa 1C, Pseudomonas aeruginosa ATCC 15692, Pseudomonas aeruginosa CIP 104116, Pseudomonas aeruginosa DSM 22644, Pseudomonas aeruginosa JCM 14847, Pseudomonas aeruginosa LMG 12228, Pseudomonas aeruginosa PRS 101
Protein: ambB (Q9I1H0) [Pseudomonas aeruginosa, Pseudomonas aeruginosa 1C, Pseudomonas aeruginosa ATCC 15692, Pseudomonas aeruginosa CIP 104116, Pseudomonas aeruginosa DSM 22644, Pseudomonas aeruginosa JCM 14847, Pseudomonas aeruginosa LMG 12228, Pseudomonas aeruginosa PRS 101]
Natural substrates and products: (L-alanyl)adenylate + holo-[L-alanyl-carrier protein] => AMP + L-alanyl-[L-alanyl-carrier protein] [Pseudomonas aeruginosa, Pseudomonas aeruginosa ATCC 15692, Pseudomonas aeruginosa 1C, Pseudomonas aeruginosa PRS 101, Pseudomonas aeruginosa DSM 22644, Pseudomonas aeruginosa CIP 104116, Pseudomonas aeruginosa LMG 12228, Pseudomonas aeruginosa JCM 14847]; ATP + L-glutamate => diphosphate + (L-alanyl)adenylate [Pseudomonas aeruginosa, Pseudomonas aeruginosa ATCC 15692, Pseudomonas aeruginosa 1C, Pseudomonas aeruginosa PRS 101, Pseudomonas aeruginosa DSM 22644, Pseudomonas aeruginosa CIP 104116, Pseudomonas aeruginosa LMG 12228, Pseudomonas aeruginosa JCM 14847]; ATP + L-glutamate + holo-[L-alanyl-carrier protein] => AMP + diphosphate + L-alanyl-[L-alanyl-carrier protein] [Pseudomonas aeruginosa, Pseudomonas aeruginosa ATCC 15692, Pseudomonas aeruginosa 1C, Pseudomonas aeruginosa PRS 101, Pseudomonas aeruginosa DSM 22644, Pseudomonas aeruginosa CIP 104116, Pseudomonas aeruginosa LMG 12228, Pseudomonas aeruginosa JCM 14847]
Substrates and products: enzyme AmbE (L-glutamate-[L-glutamyl-carrier protein] ligase EC 6.2.1.68) is also active with L-alanine instead of L-glutamate, but only in presence of the L-alanine-[L-alanyl-carrier protein] ligase AmbB, AmbB-dependent loading of L-Ala onto the T2 domain of AmbE, overview. Analysis of enzyme peptide fragment binding with substrate, peptide analysis by mass spectrometry, overview [Pseudomonas aeruginosa, Pseudomonas aeruginosa ATCC 15692, Pseudomonas aeruginosa 1C, Pseudomonas aeruginosa PRS 101, Pseudomonas aeruginosa DSM 22644, Pseudomonas aeruginosa CIP 104116, Pseudomonas aeruginosa LMG 12228, Pseudomonas aeruginosa JCM 14847]
Cofactors: 4'-phosphopantetheine (phosphopantetheinylation of recombinant apoenzyme AmbE by a purified promiscuous phosphopantetheinyl transferase Sfp at pH 7.5, 28°C) [Pseudomonas aeruginosa]; ATP [Pseudomonas aeruginosa]
Metals and ions: Mg2+ (required) [Pseudomonas aeruginosa]
Function: metabolism (Pseudomonas aeruginosa toxin L-2-amino-4-methoxy-trans-3-butenoicacid (AMB)is a non-proteinogenic amino acid which is toxic for prokaryotes and eukaryotes. Production of AMB requires a five-gene cluster encoding a putative LysE-type transporter (AmbA), two non-ribosomal peptide synthetases (AmbB and AmbE, EC 6.2.1.67 and EC 6.2.1.68, respectively), and two iron(II)/alpha-ketoglutarate-dependent oxygenases (AmbC and AmbD). Bioinformatics analysis predicts one thiolation (T) domain for AmbB and two T domains (T1 and T2) for AmbE, suggesting that AMB is generated by a processing step from a precursor tripeptide assembled on a thiotemplate. The AmbB substrate is identified to be L-alanine (L-Ala), while the T1 and T2 domains of AmbE are loaded with L-glutamate (L-Glu) and L-Ala, respectively. Loading of L-Ala at T2 of AmbE occurs only in the presence of AmbB, indicative of a trans loading mechanism. In vitro assays performed with AmbB and AmbE result in the dipeptide L-Glu-L-Ala at T1 and the tripeptide L-Ala-L-Glu-L-Ala attached at T2. When AmbC and AmbD are included in the assay, these peptides are no longer detected. Instead, an L-Ala-AMB-L-Ala tripeptide is found at T2, importance of flanking L-Ala residues in the precursor tripeptide) [Pseudomonas aeruginosa]; enzyme AmbB presents the typical modular structure of non-ribosomal peptide synthetases (NRPSs) [Pseudomonas aeruginosa]; physiological function (the enzyme is involved in biosynthesis of Pseudomonas aeruginosa toxin L-2-amino-4-methoxy-trans-3-butenoicacid (AMB), which proceeds via a precursor tripeptide. Identification of the building blocks of AMB biosynthesis and modelling, overview) [Pseudomonas aeruginosa]
Subunits: modular structure of AmbE with domains for adenylation, thiolation, condensation, methylation, and thioester cleavage. AmbE may have an additional domain of unknown function at its N-terminus and the C domain is atypical, domain architecture, overview [Pseudomonas aeruginosa]
pH optimum: 7.5 (assay at) [Pseudomonas aeruginosa]
Temperature optimum: 28 °C (assay at) [Pseudomonas aeruginosa]
Cloning: gene ambB, encoded in the amb gene cluster, genetic organization, recombinant overexpression of His6-tagged enzyme in Escherichia coli strain BL21(DE3)/pLys [Pseudomonas aeruginosa]
Purification: recombinant His6-tagged enzyme from Escherichia coli strain BL21(DE3)/pLys by nickel affinity chromatography [Pseudomonas aeruginosa]
Names used: ambB [Pseudomonas aeruginosa]; see also EC 6.2.1.68 [Pseudomonas aeruginosa]; non-ribosomal peptide synthetase [Pseudomonas aeruginosa]

Li, L.; Deng, W.; Song, J.; Ding, W.; Zhao, Q.; Peng, C.; Song, W.; Tang, G.; Liu, W. Characterization of the saframycin A gene cluster from Streptomyces lavendulae NRRL 11002 revealing a nonribosomal peptide synthetase system for assembling the unusual tetrapeptidyl skeleton in an iterative manner (2008), J. Bacteriol., 190, 251-263 .
Organisms: Streptomyces lavendulae, Streptomyces lavendulae NRRL 11002
Protein: sfmA (B0CN25) [Streptomyces lavendulae, Streptomyces lavendulae NRRL 11002]
Natural substrates and products: (L-alanyl)adenylate + holo-[L-alanyl-carrier protein] => AMP + L-alanyl-[L-alanyl-carrier protein] [Streptomyces lavendulae, Streptomyces lavendulae NRRL 11002]; ATP + L-glutamate => diphosphate + (L-alanyl)adenylate [Streptomyces lavendulae, Streptomyces lavendulae NRRL 11002]; ATP + L-glutamate + holo-[L-alanyl-carrier protein] => AMP + diphosphate + L-alanyl-[L-alanyl-carrier protein] [Streptomyces lavendulae, Streptomyces lavendulae NRRL 11002]
Substrates and products: recombinant SfmA module (C1-A1-PCP1) shows exclusive activities with L-Ala, determination of substrate specificities of SfmA by utilizing amino acid-dependent ATP-diphosphate exchange assay [Streptomyces lavendulae, Streptomyces lavendulae NRRL 11002]
Cofactors: 4'-phosphopantetheine [Streptomyces lavendulae]; ATP [Streptomyces lavendulae]
Metals and ions: Mg2+ (required) [Streptomyces lavendulae]
Function: metabolism (proposed biosynthetic pathway for saframycin A involving genes sfmA, sfmB, and sfmC, overview) [Streptomyces lavendulae]; the biosynthetic gene cluster for SFM-A is cloned and localized to a 62-kb contiguous DNA region. Sequence analysis revealed 30 genes that constitute the SFM-A gene cluster, encoding an unusual nonribosomal peptide synthetase (NRPS) system and tailoring enzymes and regulatory and resistance proteins. The results of substrate prediction and in vitro characterization of the adenylation specificities of this NRPS system support the hypothesis that the last module acts in an iterative manner to form a tetrapeptidyl intermediate and that the co-linearity rule does not apply [Streptomyces lavendulae]; physiological function (the enzyme is involved in the synthesis of saframycin A (SFM-A) by Streptomyces lavendulae strain NRRL 11002. The compound belongs to the tetrahydroisoquinoline family of antibiotics. The backbone of SFM-A is derived from one Ala, one Gly, and two Tyr residues, suggesting that it is of tetrapeptide origin. SfmA, SfmB, and SfmC constitute an nonribosomal peptide synthetase (NRPS) system) [Streptomyces lavendulae]
pH optimum: 8 (assay at) [Streptomyces lavendulae]
Temperature optimum: 30 °C (assay at) [Streptomyces lavendulae]
Cloning: the biosynthetic gene cluster for SFM-A is cloned and localized to a 62-kb contiguous DNA region. Sequence analysis reveals 30 genes that constitute the SFM-A gene cluster, encoding an unusual nonribosomal peptide synthetase (NRPS) system and tailoring enzymes and regulatory and resistance proteins. Three NRPS genes, sfmA, sfmB and sfmC, are identified within the sfm cluster. Cloning of gene sfmA, part of the SFM-A gene cluster, DNA and amino acid sequence determination and analysis, genetic organization, recombinant expression in Pseudomonas fluorescens [Streptomyces lavendulae]
Names used: nonribosomal peptide synthetase [Streptomyces lavendulae]; sfmA [Streptomyces lavendulae]